Curated chemical-gene interactions, Comparative Toxicogenomics Database
Organism: Rattus norvegicus

The compound results in increased expression of protein:
- Atp6v0a1, Atp6v0c, Lamp1, Rab7a (PMID 37394175)
- Hras, Rac1 (PMID 33890316)
- Sqstm1, Tnfsf10 (PMID 29047155)

The compound results in decreased expression of protein:
- Arf6, Rab11a (PMID 37394175)
- Ppp5c (PMID 31229567)

The compound results in increased cleavage of protein:
- Casp3, Casp8, Parp1 (PMID 29047155)

The compound results in increased phosphorylation of protein:
- Jun, Mapk8, Mapk9 (PMID 31229567)

The compound results in increased expression of mRNA:
- Hras, Rac1 (PMID 33890316)

The compound results in decreased phosphorylation of protein:
- Mapk1, Mapk3 (PMID 29241734)

The compound affects the localization of protein:
- Aifm1 (PMID 29047155)

Interactions in context:
- ATP6V0C protein affects the reaction [the compound results in decreased expression of ARF6 protein] (PMID 37394175)
- bafilomycin A1 inhibits the reaction [the compound results in decreased expression of ARF6 protein] (PMID 37394175)
- ATP6V0C protein affects the reaction [the compound results in increased expression of RAB7A protein] (PMID 37394175)
- benzyloxycarbonylvalyl-alanyl-aspartyl fluoromethyl ketone inhibits the reaction [the compound results in increased cleavage of CASP3 protein] (PMID 29047155)
- the compound affects the reaction [EGF protein affects the degradation of EGFR protein] (PMID 37394175)
- the compound affects the reaction [EGF protein affects the expression of LDLR protein] (PMID 37394175)
- the compound affects the reaction [EGF protein affects the phosphorylation of EGFR protein] (PMID 37394175)
- MAP2K1 protein inhibits the reaction [the compound results in decreased phosphorylation of MAPK1 protein] (PMID 29241734)
- MAP2K1 protein inhibits the reaction [the compound results in decreased phosphorylation of MAPK3 protein] (PMID 29241734)
- MAP2K1 protein results in decreased susceptibility to the compound (PMID 29241734)
- PPP2CA protein mutant form inhibits the reaction [the compound results in decreased phosphorylation of MAPK1 protein] (PMID 29241734)
- PPP2CA protein mutant form inhibits the reaction [the compound results in decreased phosphorylation of MAPK3 protein] (PMID 29241734)
- benzyloxycarbonylvalyl-alanyl-aspartyl fluoromethyl ketone inhibits the reaction [the compound results in increased cleavage of PARP1 protein] (PMID 29047155)

Effects on cell and tissue processes:
- ATP6V0C protein affects the reaction [the compound results in decreased cellular metabolic process], in Myocardium, Cell Line (PMID 37394175)
- Cytochalasin D inhibits the reaction [the compound results in decreased cellular metabolic process], in Myocardium, Cell Line (PMID 37394175)
- diphyllin inhibits the reaction [the compound results in decreased cellular metabolic process], in Myocardium, Cell Line (PMID 37394175)
- the compound results in decreased cellular metabolic process, in Myocardium, Cell Line, Cytoplasm (PMID 37394175)
- the compound results in decreased cellular metabolic process, in Myocardium, Cell Line (PMID 37394175)
- methyl-beta-cyclodextrin inhibits the reaction [the compound results in decreased cellular metabolic process], in Myocardium, Cell Line (PMID 37394175)
- bafilomycin A1 inhibits the reaction [the compound results in increased lysosome organization], in Myocardium, Cell Line, Lysosomes (PMID 37394175)
- the compound results in increased lysosome organization, in Myocardium, Cell Line, Lysosomes (PMID 37394175)
- the compound results in increased macropinocytosis, in Myocardium, Cell Line, Cytoplasm (PMID 37394175)
- bafilomycin A1 inhibits the reaction [the compound results in increased micropinocytosis], in Myocardium (PMID 33890316)
- the compound results in increased micropinocytosis, in Myocardium (PMID 33890316)
- bafilomycin A1 inhibits the reaction [the compound results in increased negative regulation of cell growth], in Myocardium (PMID 33890316)
- EHT 1864 inhibits the reaction [the compound results in increased negative regulation of cell growth], in Myocardium (PMID 33890316)
- the compound results in increased negative regulation of cell growth, in Myocardium (PMID 33890316)
- the compound results in increased negative regulation of cell population proliferation, in Myoblasts, Cardiac, Cell Line (PMID 29241734)
- the compound results in increased negative regulation of cell population proliferation, in Myoblasts, Skeletal, Cell Line (PMID 31229567)
- MAP2K1 protein inhibits the reaction [the compound results in increased negative regulation of cell population proliferation], in Myoblasts, Cardiac, Cell Line (PMID 29241734)
- [Okadaic Acid results in increased negative regulation of protein serine/threonine phosphatase activity] inhibits the reaction [the compound results in increased negative regulation of cell population proliferation], in Myoblasts, Cardiac, Cell Line (PMID 29241734)
- PPP2CA protein mutant form inhibits the reaction [the compound results in increased negative regulation of cell population proliferation], in Myoblasts, Cardiac (PMID 29241734)
- [Okadaic Acid results in increased negative regulation of protein serine/threonine phosphatase activity] which results in decreased susceptibility to the compound, in Myoblasts, Cardiac, Cell Line (PMID 29241734)
- the compound results in increased peptidyl-tyrosine dephosphorylation, in Myoblasts, Cardiac, Cell Line (PMID 29241734)
- [the compound results in increased peptidyl-tyrosine dephosphorylation] which results in increased positive regulation of protein serine/threonine phosphatase activity, in Myoblasts, Cardiac, Cell Line (PMID 29241734)
- the compound results in increased positive regulation of apoptotic process, in Myoblasts, Skeletal, Cell Line (PMID 31229567)
- the compound results in increased positive regulation of apoptotic process, in Myoblasts, Cardiac, Cells, Cultured (PMID 29047155)
- the compound results in increased positive regulation of necrotic cell death, in Myoblasts, Cardiac, Cells, Cultured (PMID 29047155)
- [the compound results in increased protein methylation] which results in increased positive regulation of protein serine/threonine phosphatase activity, in Myoblasts, Cardiac, Cell Line (PMID 29241734)
- the compound results in increased positive regulation of reactive oxygen species biosynthetic process, in Myoblasts, Skeletal, Cell Line (PMID 31229567)
- bafilomycin A1 inhibits the reaction [the compound results in increased positive regulation of vacuole organization], in Myocardium (PMID 33890316)
- the compound results in increased positive regulation of vacuole organization, in Myocardium (PMID 33890316)
- the compound results in increased protein methylation, in Myoblasts, Cardiac, Cell Line (PMID 29241734)
- the compound affects regulation of autophagosome assembly, in Myoblasts, Cardiac, Cells, Cultured (PMID 29047155)
- ATP6V0C protein affects the reaction [the compound results in increased vacuole organization], in Myocardium, Cell Line, Cytoplasm (PMID 37394175)
- Cytochalasin D inhibits the reaction [the compound results in increased vacuole organization], in Myocardium, Cell Line, Cytoplasm (PMID 37394175)
- diphyllin inhibits the reaction [the compound results in increased vacuole organization], in Myocardium, Cell Line, Cytoplasm (PMID 37394175)
- the compound results in increased vacuole organization, in Myocardium, Cell Line, Cytoplasm (PMID 37394175)
- methyl-beta-cyclodextrin inhibits the reaction [the compound results in increased vacuole organization], in Myocardium, Cell Line, Cytoplasm (PMID 37394175)

Compound: maduramicin (MeSH C018091)
